CDK16 (Homo sapiens): relations recorded in PhosphoSitePlus

CDK16 controls phosphorylation of CCNY [PMID 22617229, 26205494]; CDKN1B [PMID 10831586, 11726503, 11889117, 12042314, 12093740, 12119282 and 47 more]; PRC1 [PMID 16603632, 16964243, 17351640, 17512944, 18212344, 18691976 and 25 more]; PRKAR1A [PMID 16582606, 17081983, 17287340, 18187866, 18212344, 18318008 and 64 more].
CDK16 has its phosphorylation controlled by BRSK2 [PMID 12154078, 18691976, 19369195, 20097925, 21712546, 22496350 and 11 more]; CDK2 [PMID 17192257, 18212344, 18669648, 18691976, 18847512, 19276368 and 24 more]; PRKACA [PMID 12154078, 17192257, 17494752, 18212344, 18669648, 18691976 and 43 more].